CUL1 (cullin 1)
Signalling relations curated in SPIKE. Organism: Homo sapiens.

- Member of: SCF (complex); SCF-FBXL3 (complex); Cullins (family); SCF-FBXO31 (complex); PARK2-FBXW7-CUL1 (complex); SCF-FBX4-aLpha-B Crystallin (complex); SCF-SKP2 (complex); SCF-beta-TrCP (complex)
- Upstream: CAND1 inhibits (-) CUL1 by physical interaction. Arnon coment: The result is an indirect promotion of CUL1 deneddylation by the Cop9 complex (and possibly influence the activity ofcomplexes that CUL1 is a component- like the SCFs). [Min 2005, PMID 16036220]
- Upstream: UBE2M activates (+) CUL1 by neddylation [Read 2000, PMID 10713156]
- Upstream: COP9 inhibits (-) CUL1 by deneddylation [Lyapina 2001, PMID 11337588]
- Upstream: MYC activates (+) CUL1 by transcription regulation [Sherr 2006, PMID 16915296]
- Interacts with: FBXO25 (Y2H) [PMID 17145710]; FBXO4 (Y2H) [PMID 17145710, 17353931]; FBXW2 [PMID 14603323]; CDCA3 (IP) [PMID 16189514]; RPRM (Y2H) [PMID 17145710, 17353931]; FBXW5 [PMID 14603323]; FBXO7 (Y2H) [PMID 17145710]; CAND1 (Y2H) [PMID 17145710, 17290223]; PPP1CA (Y2H) [PMID 17145710]; FBXW11 [PMID 10644755]; RAC2 (IP) [PMID 16189514]; SMAD3 [PMID 11359933]; MCC (Y2H) [PMID 17145710]; UBQLN1 (IP) [PMID 16713569]; CHEK1 (IP) [PMID 17290223]; DUSP1 (Y2H) [PMID 17145710]; BTRC (Y2H) [PMID 10023660, 10644755, 17145710]; RNF7 (IP) [PMID 16189514]; FBXO33 (IP) [PMID 16797541]; RBX1 (IP) [PMID 11961546, 16189514]; FBXO11 (Y2H) [PMID 17145710]; FBH1 (IP) [PMID 16189514]; FBXW7 [PMID 14603323]; TRAF6 (Y2H) [PMID 17145710]; FBXW4 [PMID 14603323]
- Interacts with: SKP2 (IP) [PMID 16189514]; SKP1 (IP) [PMID 11961546, 16189514]; UBE2M [PMID 17914462]; MYC (IP) [PMID 16376880]; YBX1 (IP) [PMID 16797541]; NFKBIE (Y2H) [PMID 14743216, 17145710]; NFKBIB (Y2H) [PMID 14743216, 17145710]; NFKBIA (Y2H) [PMID 14743216, 17145710, 17914462]; NEDD8 (IP) [PMID 17318178]